thioglucosidase (EC 3.2.1.147): catalytic mechanism

Myronase is the enzyme responsible for the hydrolysis of a variety of plant anionic-1-thio-beta-glucosides, called glucosinolates. Sinapsis alba myrosinase is a 499 amino acid S-glucosidase which hydrolyses an S-glycosidic bond, and is closely related to the O-glucosidases. Upon hydrolysis, configuration at the anomeric centre is retained. Myrosinases are thought to be involved in defence systems developed by plants The protein fold into a (beta/alpha)8 barrel structure, forming a dimer which is stabilised by a Zn ion, and is heavily glycosylated. It is a member of the glycoside hydrolase family 1 (GH1).
Reference protein: Myrosinase MA1,  (P29736) of Sinapis alba (White mustard) (Brassica hirta)
Reaction: water (CHEBI:15377) + thioglucoside (CHEBI:9553) => D-glucopyranose (CHEBI:4167) + thiol (CHEBI:29256)

Catalytic residues:
- Arg95 (Arg95 in PDB 1myr chain A, CATH 3.20.20.80): electrostatic stabiliser
- Gln187 (Gln187 in PDB 1myr chain A, CATH 3.20.20.80): electrostatic stabiliser, modifies pKa, steric role
- Ser190 (Ser190 in PDB 1myr chain A, CATH 3.20.20.80): electrostatic stabiliser, steric role
- Asn328 (Asn328 in PDB 1myr chain A, CATH 3.20.20.80): electrostatic stabiliser, steric role
- Tyr330 (Tyr330 in PDB 1myr chain A, CATH 3.20.20.80): transition state stabiliser
- Glu409 (Glu409 in PDB 1myr chain A, CATH 3.20.20.80): covalently attached, electrostatic stabiliser

Mechanism proposal 1 (rating 3 of 3): The catalytic mechanism is a two-step process: (a) The glycosylation step- formation of the gycosyl-enzyme complex with aglycon departure. (b) Deglycosylation - hydrolysis of the glycosyl-enzyme complex by a nucleophilic water molecule. The mechanism proceeds as follows: The substrate binds to the enzyme in the hydrophobic pocket by glucosinolate hydrophobic side chains, and with two arginine residues positioned appropriately for interaction with the substrate sulphate group. This is via nucleophilic attack of Glu 409 on the substrate anomeric carbon, with aglycon departure. Ser 190 defines Glu 409 position and stabilises the glycosyl-enzyme complex by hydrogen bonding to the substrate sulphate group. Gln 187 activates a water molecule to assist acglycon departure, rather than acting as an acidic residue itself. The sugar ring is bound to the enzyme via an alpha-glycosidic linkage to the Glu 409 residue, the catalytic nucleophile. Upon formation of the glycosyl-enzyme complex, the salt bridge between Glu 409 and Arg 95 is disrupted, and the side chain of Glu 409 aletrs its conformation. A water molecule hydrogen bonds to the Arg 95, whose charge becomes buried. Formation of the glycosyl-enzyme complex is also accompanied by the change in position of Tyr 330, whose hydroxyl group points towards the sugar ring O. hydrolysis of the glycosyl-enzyme intermediate by water. During the earlier nucleophilic attack, the water molecule moves closer to the C1 of the gly-enzyme complex by hydrogen bonding to the Oe1 of Gln 187. The Gln 187 position is defined by hydrogen bonds between Ser 190 gamma-O and Ne2 of Gln 187, and also between N-delta -2 of Asn 328 with Oe1 of Gln 187. This ensures precise positioning of the nucleophilic water molecule that is required for hydrolysis. If ascorbate is present, then this can activate the nucleophilic water via proton abstraction.
Step 1. 
References: The crystal structures of Sinapis alba myrosinase and a covalent glycosyl–enzyme intermediate provide insights into the substrate recognition and active-site machinery of an S-glycosidase (PMID:9195886); doi:10.1016/0014-5793(96)00335-3; Mechanism-Based Inhibition and Stereochemistry of Glucosinolate Hydrolysis by Myrosinase† (PMID:8952475); doi:10.1016/s1367-5931(01)00260-5; High Resolution X-ray Crystallography Shows That Ascorbate Is a Cofactor for Myrosinase and Substitutes for the Function of the Catalytic Base (PMID:10978344); Crystal structure at 1.1Å resolution of an insect myrosinase from Brevicoryne brassicae shows its close relationship to β-glucosidases (PMID:16291087); Molecular Modeling of Myrosinase from Brassica oleracea: A Structural Investigation of Sinigrin Interaction (PMID:26703735); The glucosinolate–myrosinase system. New insights into enzyme–substrate interactions by use of simplified inhibitors (PMID:15889170); Myrosinases from root and leaves of Arabidopsis thaliana have different catalytic properties (PMID:19703694); Protein modeling and active site binding mode interactions of myrosinase–sinigrin in Brassica juncea—An in silico approach (PMID:21236711); doi:10.1021/jf9503523
